Drug: Zeranol (USAN/INN)
KEGG drug D06362
Also called: alpha-Zearalanol; Ralabol (TN)

## Properties
  Formula: C18H26O5
  Exact mass: 322.1780
  Mol weight: 322.40

## Efficacy
  Anabolic

## Comment
  Same as: C14752

## Cross-references
  CAS: 26538-44-3
  PubChem: 47208019
  ChEBI: 35064
  PDB-CCD: 27J[PDBj]
  LigandBox: D06362
  J-GLOBAL: J10.434E
